MNXR162384: Photosystem I (plastocyanin)

Reaction: PSI reaction center P700 (MNXM1093511) [side 1] + Plastocyanin(Cu2+) (MNXM145922) [side 2] = Positive charged reaction centre of the Photosystem I (MNXM1093513) [side 1] + Plastocyanin(Cu+) (MNXM145921) [side 2]
Not balanced or not checked. Transport between compartments.

The same reaction in each source database:
- BiGG PSIb (Photosystem I (plastocyanin)): PSI reaction center P700 [u] + Plastocyanin(Cu2+) [lysosome] = Positive charged reaction centre of the Photosystem I [u] + Plastocyanin(Cu+) [lysosome]
